Kinase: CDK20 (cyclin dependent kinase 20)
Species: Homo sapiens
Database: PhosphoSitePlus kinase-substrate dataset
Notation: residue and position, then seven residues on each side, with modifiable residues in lower case

Substrates (2):
- CDK2 (cyclin dependent kinase 2): T160 GVPVRtytHEVVtLW in Pkinase (in vivo and in vitro)
- CILK1 (ciliogenesis associated kinase 1): T157 IRSKPPytDyVSTRW in Pkinase (in vivo and in vitro)
